Carbamoyl-phosphate synthase large chain (gene CARB, UniProt Q8G815, HMDBP12555); also called Carbamoyl-phosphate synthetase ammonia chain

Organism: Bifidobacterium longum NCC2705
EC: 6.3.4.16, 6.3.5.5
Domains: CPSase_L_D2 (PF02786), CPSase_L_D3 (PF02787), MGS (PF02142)

Pathways:
Alanine, aspartate and glutamate metabolism (map00250); Biosynthesis of cofactors (map01240); L-arginine biosynthesis; Pyrimidine metabolism (map00240); UMP biosynthesis via de novo pathway

Associated metabolites:
Carbamoyl

Gene Ontology:
Biological process: arginine biosynthetic process; 'de novo' UMP biosynthetic process
Molecular function: metal ion binding; ATP binding; carbamoyl-phosphate synthase (glutamine-hydrolyzing) activity

References:
PMID 12381787